4-(5-benzo(1,3)dioxol-5-yl-4-pyridin-2-yl-1H-imidazol-2-yl)benzamide (part 34 of 119)
Homo sapiens, Comparative Toxicogenomics Database, MeSH C459179

- [LDN 193189 co-treated with 4-(5-benzo(1,3)dioxol-5-yl-4-pyridin-2-yl-1H-imidazol-2-yl)benzamide co-treated with FGF2 protein] results in decreased expression of EXOSC9 protein (PMID 37664457)
- [NOG protein co-treated with Phenylmercuric Acetate co-treated with dorsomorphin co-treated with 4-(5-benzo(1,3)dioxol-5-yl-4-pyridin-2-yl-1H-imidazol-2-yl)benzamide] results in increased expression of EXPH5 mRNA (PMID 27188386)
- [NOG protein co-treated with Valproic Acid co-treated with dorsomorphin co-treated with 4-(5-benzo(1,3)dioxol-5-yl-4-pyridin-2-yl-1H-imidazol-2-yl)benzamide] results in increased expression of EXPH5 mRNA (PMID 27188386)
- [NOG protein co-treated with Panobinostat co-treated with dorsomorphin co-treated with 4-(5-benzo(1,3)dioxol-5-yl-4-pyridin-2-yl-1H-imidazol-2-yl)benzamide] results in decreased expression of EXT1 mRNA (PMID 27188386)
- [NOG protein co-treated with trichostatin A co-treated with dorsomorphin co-treated with 4-(5-benzo(1,3)dioxol-5-yl-4-pyridin-2-yl-1H-imidazol-2-yl)benzamide] results in decreased expression of EXT1 mRNA (PMID 27188386)
- [NOG protein co-treated with Valproic Acid co-treated with dorsomorphin co-treated with 4-(5-benzo(1,3)dioxol-5-yl-4-pyridin-2-yl-1H-imidazol-2-yl)benzamide] results in decreased expression of EXT1 mRNA (PMID 27188386)
- [Chir 99021 co-treated with 4-(5-benzo(1,3)dioxol-5-yl-4-pyridin-2-yl-1H-imidazol-2-yl)benzamide] results in increased expression of EYA1 mRNA (PMID 31711903)
- [NOG protein co-treated with Valproic Acid co-treated with dorsomorphin co-treated with 4-(5-benzo(1,3)dioxol-5-yl-4-pyridin-2-yl-1H-imidazol-2-yl)benzamide] results in increased expression of EYA1 mRNA (PMID 27188386)
- Tretinoin inhibits the reaction [[Chir 99021 co-treated with 4-(5-benzo(1,3)dioxol-5-yl-4-pyridin-2-yl-1H-imidazol-2-yl)benzamide] results in increased expression of EYA1 mRNA] (PMID 31711903)
- [NOG protein co-treated with Phenylmercuric Acetate co-treated with dorsomorphin co-treated with 4-(5-benzo(1,3)dioxol-5-yl-4-pyridin-2-yl-1H-imidazol-2-yl)benzamide] results in decreased expression of EYA2 mRNA (PMID 27188386)
- [NOG protein co-treated with Phenylmercuric Acetate co-treated with dorsomorphin co-treated with 4-(5-benzo(1,3)dioxol-5-yl-4-pyridin-2-yl-1H-imidazol-2-yl)benzamide] results in decreased expression of EYA3 mRNA (PMID 27188386)
- [NOG protein co-treated with entinostat co-treated with dorsomorphin co-treated with 4-(5-benzo(1,3)dioxol-5-yl-4-pyridin-2-yl-1H-imidazol-2-yl)benzamide] results in decreased expression of EYA4 mRNA (PMID 27188386)
- [NOG protein co-treated with trichostatin A co-treated with dorsomorphin co-treated with 4-(5-benzo(1,3)dioxol-5-yl-4-pyridin-2-yl-1H-imidazol-2-yl)benzamide] results in increased expression of EYA4 mRNA (PMID 27188386)
- [NOG protein co-treated with Valproic Acid co-treated with dorsomorphin co-treated with 4-(5-benzo(1,3)dioxol-5-yl-4-pyridin-2-yl-1H-imidazol-2-yl)benzamide] results in increased expression of EYA4 mRNA (PMID 27188386)
- [NOG protein co-treated with Vorinostat co-treated with dorsomorphin co-treated with 4-(5-benzo(1,3)dioxol-5-yl-4-pyridin-2-yl-1H-imidazol-2-yl)benzamide] results in increased expression of EYA4 mRNA (PMID 27188386)
- [NOG protein co-treated with Phenylmercuric Acetate co-treated with dorsomorphin co-treated with 4-(5-benzo(1,3)dioxol-5-yl-4-pyridin-2-yl-1H-imidazol-2-yl)benzamide] results in decreased expression of EZH1 mRNA (PMID 27188386)
- [NOG protein co-treated with Valproic Acid co-treated with dorsomorphin co-treated with 4-(5-benzo(1,3)dioxol-5-yl-4-pyridin-2-yl-1H-imidazol-2-yl)benzamide] results in decreased expression of EZH1 mRNA (PMID 27188386)
- [LDN 193189 co-treated with 4-(5-benzo(1,3)dioxol-5-yl-4-pyridin-2-yl-1H-imidazol-2-yl)benzamide co-treated with FGF2 protein] results in decreased expression of EZR protein (PMID 37664457)
- [NOG protein co-treated with entinostat co-treated with dorsomorphin co-treated with 4-(5-benzo(1,3)dioxol-5-yl-4-pyridin-2-yl-1H-imidazol-2-yl)benzamide] results in increased expression of EZR mRNA (PMID 27188386)
- [NOG protein co-treated with Panobinostat co-treated with dorsomorphin co-treated with 4-(5-benzo(1,3)dioxol-5-yl-4-pyridin-2-yl-1H-imidazol-2-yl)benzamide] results in increased expression of EZR mRNA (PMID 27188386)
- [NOG protein co-treated with Phenylmercuric Acetate co-treated with dorsomorphin co-treated with 4-(5-benzo(1,3)dioxol-5-yl-4-pyridin-2-yl-1H-imidazol-2-yl)benzamide] results in increased expression of EZR mRNA (PMID 27188386)
- [NOG protein co-treated with trichostatin A co-treated with dorsomorphin co-treated with 4-(5-benzo(1,3)dioxol-5-yl-4-pyridin-2-yl-1H-imidazol-2-yl)benzamide] results in increased expression of EZR mRNA (PMID 27188386)
- [NOG protein co-treated with Valproic Acid co-treated with dorsomorphin co-treated with 4-(5-benzo(1,3)dioxol-5-yl-4-pyridin-2-yl-1H-imidazol-2-yl)benzamide] results in increased expression of EZR mRNA (PMID 27188386)
- [NOG protein co-treated with Vorinostat co-treated with dorsomorphin co-treated with 4-(5-benzo(1,3)dioxol-5-yl-4-pyridin-2-yl-1H-imidazol-2-yl)benzamide] results in decreased expression of F11 mRNA (PMID 27188386)
- [LDN 193189 co-treated with 4-(5-benzo(1,3)dioxol-5-yl-4-pyridin-2-yl-1H-imidazol-2-yl)benzamide co-treated with FGF2 protein] results in decreased expression of F11R protein (PMID 37664457)
- [NOG protein co-treated with Valproic Acid co-treated with dorsomorphin co-treated with 4-(5-benzo(1,3)dioxol-5-yl-4-pyridin-2-yl-1H-imidazol-2-yl)benzamide] results in increased expression of F11R mRNA (PMID 27188386)
- [NOG protein co-treated with Vorinostat co-treated with dorsomorphin co-treated with 4-(5-benzo(1,3)dioxol-5-yl-4-pyridin-2-yl-1H-imidazol-2-yl)benzamide] results in decreased expression of F11R mRNA (PMID 27188386)
- [NOG protein co-treated with Valproic Acid co-treated with dorsomorphin co-treated with 4-(5-benzo(1,3)dioxol-5-yl-4-pyridin-2-yl-1H-imidazol-2-yl)benzamide] results in increased expression of F12 mRNA (PMID 27188386)
- [NOG protein co-treated with Phenylmercuric Acetate co-treated with dorsomorphin co-treated with 4-(5-benzo(1,3)dioxol-5-yl-4-pyridin-2-yl-1H-imidazol-2-yl)benzamide] results in increased expression of F13A1 mRNA (PMID 27188386)
- [NOG protein co-treated with Vorinostat co-treated with dorsomorphin co-treated with 4-(5-benzo(1,3)dioxol-5-yl-4-pyridin-2-yl-1H-imidazol-2-yl)benzamide] results in increased expression of F2 mRNA (PMID 27188386)
- [NOG protein co-treated with belinostat co-treated with dorsomorphin co-treated with 4-(5-benzo(1,3)dioxol-5-yl-4-pyridin-2-yl-1H-imidazol-2-yl)benzamide] results in increased expression of F2RL1 mRNA (PMID 27188386)
- [NOG protein co-treated with entinostat co-treated with dorsomorphin co-treated with 4-(5-benzo(1,3)dioxol-5-yl-4-pyridin-2-yl-1H-imidazol-2-yl)benzamide] results in increased expression of F2RL1 mRNA (PMID 27188386)
- [NOG protein co-treated with Panobinostat co-treated with dorsomorphin co-treated with 4-(5-benzo(1,3)dioxol-5-yl-4-pyridin-2-yl-1H-imidazol-2-yl)benzamide] results in increased expression of F2RL1 mRNA (PMID 27188386)
- [NOG protein co-treated with Phenylmercuric Acetate co-treated with dorsomorphin co-treated with 4-(5-benzo(1,3)dioxol-5-yl-4-pyridin-2-yl-1H-imidazol-2-yl)benzamide] results in increased expression of F2RL1 mRNA (PMID 27188386)
- [NOG protein co-treated with trichostatin A co-treated with dorsomorphin co-treated with 4-(5-benzo(1,3)dioxol-5-yl-4-pyridin-2-yl-1H-imidazol-2-yl)benzamide] results in increased expression of F2RL1 mRNA (PMID 27188386)
- [NOG protein co-treated with Valproic Acid co-treated with dorsomorphin co-treated with 4-(5-benzo(1,3)dioxol-5-yl-4-pyridin-2-yl-1H-imidazol-2-yl)benzamide] results in increased expression of F2RL1 mRNA (PMID 27188386)
- [NOG protein co-treated with entinostat co-treated with dorsomorphin co-treated with 4-(5-benzo(1,3)dioxol-5-yl-4-pyridin-2-yl-1H-imidazol-2-yl)benzamide] results in decreased expression of F2RL2 mRNA (PMID 27188386)
- [NOG protein co-treated with mercuric bromide co-treated with dorsomorphin co-treated with 4-(5-benzo(1,3)dioxol-5-yl-4-pyridin-2-yl-1H-imidazol-2-yl)benzamide] results in increased expression of F2RL2 mRNA (PMID 27188386)
- [NOG protein co-treated with Panobinostat co-treated with dorsomorphin co-treated with 4-(5-benzo(1,3)dioxol-5-yl-4-pyridin-2-yl-1H-imidazol-2-yl)benzamide] results in decreased expression of F2RL2 mRNA (PMID 27188386)
- [NOG protein co-treated with p-Chloromercuribenzoic Acid co-treated with dorsomorphin co-treated with 4-(5-benzo(1,3)dioxol-5-yl-4-pyridin-2-yl-1H-imidazol-2-yl)benzamide] results in increased expression of F2RL2 mRNA (PMID 27188386)
- [NOG protein co-treated with Phenylmercuric Acetate co-treated with dorsomorphin co-treated with 4-(5-benzo(1,3)dioxol-5-yl-4-pyridin-2-yl-1H-imidazol-2-yl)benzamide] results in increased expression of F2RL2 mRNA (PMID 27188386)
- [NOG protein co-treated with trichostatin A co-treated with dorsomorphin co-treated with 4-(5-benzo(1,3)dioxol-5-yl-4-pyridin-2-yl-1H-imidazol-2-yl)benzamide] results in decreased expression of F2RL2 mRNA (PMID 27188386)
- [NOG protein co-treated with Valproic Acid co-treated with dorsomorphin co-treated with 4-(5-benzo(1,3)dioxol-5-yl-4-pyridin-2-yl-1H-imidazol-2-yl)benzamide] results in decreased expression of F2RL2 mRNA (PMID 27188386)
- [NOG protein co-treated with Vorinostat co-treated with dorsomorphin co-treated with 4-(5-benzo(1,3)dioxol-5-yl-4-pyridin-2-yl-1H-imidazol-2-yl)benzamide] results in decreased expression of F2RL2 mRNA (PMID 27188386)
- [NOG protein co-treated with mercuric bromide co-treated with dorsomorphin co-treated with 4-(5-benzo(1,3)dioxol-5-yl-4-pyridin-2-yl-1H-imidazol-2-yl)benzamide] results in increased expression of F3 mRNA (PMID 27188386)
- [NOG protein co-treated with Phenylmercuric Acetate co-treated with dorsomorphin co-treated with 4-(5-benzo(1,3)dioxol-5-yl-4-pyridin-2-yl-1H-imidazol-2-yl)benzamide] results in increased expression of F3 mRNA (PMID 27188386)
- [NOG protein co-treated with entinostat co-treated with dorsomorphin co-treated with 4-(5-benzo(1,3)dioxol-5-yl-4-pyridin-2-yl-1H-imidazol-2-yl)benzamide] results in increased expression of F5 mRNA (PMID 27188386)
- [NOG protein co-treated with mercuric bromide co-treated with dorsomorphin co-treated with 4-(5-benzo(1,3)dioxol-5-yl-4-pyridin-2-yl-1H-imidazol-2-yl)benzamide] results in increased expression of F5 mRNA (PMID 27188386)
- [NOG protein co-treated with p-Chloromercuribenzoic Acid co-treated with dorsomorphin co-treated with 4-(5-benzo(1,3)dioxol-5-yl-4-pyridin-2-yl-1H-imidazol-2-yl)benzamide] results in increased expression of F5 mRNA (PMID 27188386)
- [NOG protein co-treated with Phenylmercuric Acetate co-treated with dorsomorphin co-treated with 4-(5-benzo(1,3)dioxol-5-yl-4-pyridin-2-yl-1H-imidazol-2-yl)benzamide] results in increased expression of F5 mRNA (PMID 27188386)
- [NOG protein co-treated with Valproic Acid co-treated with dorsomorphin co-treated with 4-(5-benzo(1,3)dioxol-5-yl-4-pyridin-2-yl-1H-imidazol-2-yl)benzamide] results in increased expression of F5 mRNA (PMID 27188386)
- [NOG protein co-treated with Valproic Acid co-treated with dorsomorphin co-treated with 4-(5-benzo(1,3)dioxol-5-yl-4-pyridin-2-yl-1H-imidazol-2-yl)benzamide] results in decreased expression of F8 mRNA (PMID 27188386)
- [NOG protein co-treated with entinostat co-treated with dorsomorphin co-treated with 4-(5-benzo(1,3)dioxol-5-yl-4-pyridin-2-yl-1H-imidazol-2-yl)benzamide] results in increased expression of FA2H mRNA (PMID 27188386)
- [NOG protein co-treated with belinostat co-treated with dorsomorphin co-treated with 4-(5-benzo(1,3)dioxol-5-yl-4-pyridin-2-yl-1H-imidazol-2-yl)benzamide] results in increased expression of FABP3 mRNA (PMID 27188386)
- [NOG protein co-treated with entinostat co-treated with dorsomorphin co-treated with 4-(5-benzo(1,3)dioxol-5-yl-4-pyridin-2-yl-1H-imidazol-2-yl)benzamide] results in increased expression of FABP3 mRNA (PMID 27188386)
- [NOG protein co-treated with Panobinostat co-treated with dorsomorphin co-treated with 4-(5-benzo(1,3)dioxol-5-yl-4-pyridin-2-yl-1H-imidazol-2-yl)benzamide] results in increased expression of FABP3 mRNA (PMID 27188386)
- [NOG protein co-treated with Vorinostat co-treated with dorsomorphin co-treated with 4-(5-benzo(1,3)dioxol-5-yl-4-pyridin-2-yl-1H-imidazol-2-yl)benzamide] results in increased expression of FABP3 mRNA (PMID 27188386)
- [NOG protein co-treated with trichostatin A co-treated with dorsomorphin co-treated with 4-(5-benzo(1,3)dioxol-5-yl-4-pyridin-2-yl-1H-imidazol-2-yl)benzamide] results in increased expression of FABP5 mRNA (PMID 27188386)
- [NOG protein co-treated with Valproic Acid co-treated with dorsomorphin co-treated with 4-(5-benzo(1,3)dioxol-5-yl-4-pyridin-2-yl-1H-imidazol-2-yl)benzamide] results in increased expression of FABP5 mRNA (PMID 27188386)
- [NOG protein co-treated with Vorinostat co-treated with dorsomorphin co-treated with 4-(5-benzo(1,3)dioxol-5-yl-4-pyridin-2-yl-1H-imidazol-2-yl)benzamide] results in increased expression of FABP5 mRNA (PMID 27188386)
- [NOG protein co-treated with p-Chloromercuribenzoic Acid co-treated with dorsomorphin co-treated with 4-(5-benzo(1,3)dioxol-5-yl-4-pyridin-2-yl-1H-imidazol-2-yl)benzamide] results in increased expression of FABP6 mRNA (PMID 27188386)
- [NOG protein co-treated with Valproic Acid co-treated with dorsomorphin co-treated with 4-(5-benzo(1,3)dioxol-5-yl-4-pyridin-2-yl-1H-imidazol-2-yl)benzamide] results in decreased expression of FABP6 mRNA (PMID 27188386)
- [LDN 193189 co-treated with 4-(5-benzo(1,3)dioxol-5-yl-4-pyridin-2-yl-1H-imidazol-2-yl)benzamide co-treated with FGF2 protein] results in increased expression of FABP7 protein (PMID 37664457)
- [NOG protein co-treated with methylmercuric chloride co-treated with dorsomorphin co-treated with 4-(5-benzo(1,3)dioxol-5-yl-4-pyridin-2-yl-1H-imidazol-2-yl)benzamide] results in decreased expression of FABP7 mRNA (PMID 27188386)
- [NOG protein co-treated with Phenylmercuric Acetate co-treated with dorsomorphin co-treated with 4-(5-benzo(1,3)dioxol-5-yl-4-pyridin-2-yl-1H-imidazol-2-yl)benzamide] results in decreased expression of FABP7 mRNA (PMID 27188386)
- [NOG protein co-treated with trichostatin A co-treated with dorsomorphin co-treated with 4-(5-benzo(1,3)dioxol-5-yl-4-pyridin-2-yl-1H-imidazol-2-yl)benzamide] results in increased expression of FABP7 mRNA (PMID 27188386)
- [NOG protein co-treated with Valproic Acid co-treated with dorsomorphin co-treated with 4-(5-benzo(1,3)dioxol-5-yl-4-pyridin-2-yl-1H-imidazol-2-yl)benzamide] results in increased expression of FABP7 mRNA (PMID 27188386)
- [NOG protein co-treated with Vorinostat co-treated with dorsomorphin co-treated with 4-(5-benzo(1,3)dioxol-5-yl-4-pyridin-2-yl-1H-imidazol-2-yl)benzamide] results in increased expression of FABP7 mRNA (PMID 27188386)
- [NOG protein co-treated with methylmercuric chloride co-treated with dorsomorphin co-treated with 4-(5-benzo(1,3)dioxol-5-yl-4-pyridin-2-yl-1H-imidazol-2-yl)benzamide] results in increased expression of FADS1 mRNA (PMID 27188386)
- [LDN 193189 co-treated with 4-(5-benzo(1,3)dioxol-5-yl-4-pyridin-2-yl-1H-imidazol-2-yl)benzamide co-treated with FGF2 protein] results in decreased expression of FADS2 protein (PMID 37664457)
- [LDN 193189 co-treated with 4-(5-benzo(1,3)dioxol-5-yl-4-pyridin-2-yl-1H-imidazol-2-yl)benzamide co-treated with FGF2 protein] results in increased expression of FAF2 protein (PMID 37664457)
- [NOG protein co-treated with Valproic Acid co-treated with dorsomorphin co-treated with 4-(5-benzo(1,3)dioxol-5-yl-4-pyridin-2-yl-1H-imidazol-2-yl)benzamide] results in increased expression of FAH mRNA (PMID 27188386)
- [NOG protein co-treated with Phenylmercuric Acetate co-treated with dorsomorphin co-treated with 4-(5-benzo(1,3)dioxol-5-yl-4-pyridin-2-yl-1H-imidazol-2-yl)benzamide] results in decreased expression of FAM107A mRNA (PMID 27188386)
- [NOG protein co-treated with trichostatin A co-treated with dorsomorphin co-treated with 4-(5-benzo(1,3)dioxol-5-yl-4-pyridin-2-yl-1H-imidazol-2-yl)benzamide] results in decreased expression of FAM107A mRNA (PMID 27188386)
- [NOG protein co-treated with Valproic Acid co-treated with dorsomorphin co-treated with 4-(5-benzo(1,3)dioxol-5-yl-4-pyridin-2-yl-1H-imidazol-2-yl)benzamide] results in decreased expression of FAM107A mRNA (PMID 27188386)
- [NOG protein co-treated with Vorinostat co-treated with dorsomorphin co-treated with 4-(5-benzo(1,3)dioxol-5-yl-4-pyridin-2-yl-1H-imidazol-2-yl)benzamide] results in decreased expression of FAM107A mRNA (PMID 27188386)
- [NOG protein co-treated with trichostatin A co-treated with dorsomorphin co-treated with 4-(5-benzo(1,3)dioxol-5-yl-4-pyridin-2-yl-1H-imidazol-2-yl)benzamide] results in decreased expression of FAM107B mRNA (PMID 27188386)
- [NOG protein co-treated with Panobinostat co-treated with dorsomorphin co-treated with 4-(5-benzo(1,3)dioxol-5-yl-4-pyridin-2-yl-1H-imidazol-2-yl)benzamide] results in increased expression of FAM110B mRNA (PMID 27188386)
- [NOG protein co-treated with Phenylmercuric Acetate co-treated with dorsomorphin co-treated with 4-(5-benzo(1,3)dioxol-5-yl-4-pyridin-2-yl-1H-imidazol-2-yl)benzamide] results in increased expression of FAM110B mRNA (PMID 27188386)
- [NOG protein co-treated with trichostatin A co-treated with dorsomorphin co-treated with 4-(5-benzo(1,3)dioxol-5-yl-4-pyridin-2-yl-1H-imidazol-2-yl)benzamide] results in increased expression of FAM110B mRNA (PMID 27188386)
- [NOG protein co-treated with Valproic Acid co-treated with dorsomorphin co-treated with 4-(5-benzo(1,3)dioxol-5-yl-4-pyridin-2-yl-1H-imidazol-2-yl)benzamide] results in increased expression of FAM110B mRNA (PMID 27188386)
- [NOG protein co-treated with entinostat co-treated with dorsomorphin co-treated with 4-(5-benzo(1,3)dioxol-5-yl-4-pyridin-2-yl-1H-imidazol-2-yl)benzamide] results in increased expression of FAM110C mRNA (PMID 27188386)
- [NOG protein co-treated with mercuric bromide co-treated with dorsomorphin co-treated with 4-(5-benzo(1,3)dioxol-5-yl-4-pyridin-2-yl-1H-imidazol-2-yl)benzamide] results in increased expression of FAM110C mRNA (PMID 27188386)
- [NOG protein co-treated with p-Chloromercuribenzoic Acid co-treated with dorsomorphin co-treated with 4-(5-benzo(1,3)dioxol-5-yl-4-pyridin-2-yl-1H-imidazol-2-yl)benzamide] results in increased expression of FAM110C mRNA (PMID 27188386)
- [NOG protein co-treated with Phenylmercuric Acetate co-treated with dorsomorphin co-treated with 4-(5-benzo(1,3)dioxol-5-yl-4-pyridin-2-yl-1H-imidazol-2-yl)benzamide] results in increased expression of FAM110C mRNA (PMID 27188386)
- [NOG protein co-treated with Valproic Acid co-treated with dorsomorphin co-treated with 4-(5-benzo(1,3)dioxol-5-yl-4-pyridin-2-yl-1H-imidazol-2-yl)benzamide] results in increased expression of FAM110C mRNA (PMID 27188386)
- [NOG protein co-treated with Valproic Acid co-treated with dorsomorphin co-treated with 4-(5-benzo(1,3)dioxol-5-yl-4-pyridin-2-yl-1H-imidazol-2-yl)benzamide] results in increased expression of FAM111B mRNA (PMID 27188386)
- [NOG protein co-treated with entinostat co-treated with dorsomorphin co-treated with 4-(5-benzo(1,3)dioxol-5-yl-4-pyridin-2-yl-1H-imidazol-2-yl)benzamide] results in increased expression of FAM114A1 mRNA (PMID 27188386)
- [NOG protein co-treated with Phenylmercuric Acetate co-treated with dorsomorphin co-treated with 4-(5-benzo(1,3)dioxol-5-yl-4-pyridin-2-yl-1H-imidazol-2-yl)benzamide] results in increased expression of FAM114A1 mRNA (PMID 27188386)
- [NOG protein co-treated with Valproic Acid co-treated with dorsomorphin co-treated with 4-(5-benzo(1,3)dioxol-5-yl-4-pyridin-2-yl-1H-imidazol-2-yl)benzamide] results in increased expression of FAM114A1 mRNA (PMID 27188386)
- [NOG protein co-treated with Vorinostat co-treated with dorsomorphin co-treated with 4-(5-benzo(1,3)dioxol-5-yl-4-pyridin-2-yl-1H-imidazol-2-yl)benzamide] results in increased expression of FAM114A1 mRNA (PMID 27188386)
- [NOG protein co-treated with Phenylmercuric Acetate co-treated with dorsomorphin co-treated with 4-(5-benzo(1,3)dioxol-5-yl-4-pyridin-2-yl-1H-imidazol-2-yl)benzamide] results in decreased expression of FAM117A mRNA (PMID 27188386)
- [NOG protein co-treated with trichostatin A co-treated with dorsomorphin co-treated with 4-(5-benzo(1,3)dioxol-5-yl-4-pyridin-2-yl-1H-imidazol-2-yl)benzamide] results in decreased expression of FAM117A mRNA (PMID 27188386)
- [NOG protein co-treated with Phenylmercuric Acetate co-treated with dorsomorphin co-treated with 4-(5-benzo(1,3)dioxol-5-yl-4-pyridin-2-yl-1H-imidazol-2-yl)benzamide] results in decreased expression of FAM117B mRNA (PMID 27188386)
- [NOG protein co-treated with methylmercuric chloride co-treated with dorsomorphin co-treated with 4-(5-benzo(1,3)dioxol-5-yl-4-pyridin-2-yl-1H-imidazol-2-yl)benzamide] results in increased expression of FAM120A mRNA (PMID 27188386)
- [NOG protein co-treated with mercuric bromide co-treated with dorsomorphin co-treated with 4-(5-benzo(1,3)dioxol-5-yl-4-pyridin-2-yl-1H-imidazol-2-yl)benzamide] results in decreased expression of FAM124A mRNA (PMID 27188386)
- [NOG protein co-treated with Panobinostat co-treated with dorsomorphin co-treated with 4-(5-benzo(1,3)dioxol-5-yl-4-pyridin-2-yl-1H-imidazol-2-yl)benzamide] results in decreased expression of FAM124A mRNA (PMID 27188386)
- [NOG protein co-treated with p-Chloromercuribenzoic Acid co-treated with dorsomorphin co-treated with 4-(5-benzo(1,3)dioxol-5-yl-4-pyridin-2-yl-1H-imidazol-2-yl)benzamide] results in decreased expression of FAM124A mRNA (PMID 27188386)
- [NOG protein co-treated with Phenylmercuric Acetate co-treated with dorsomorphin co-treated with 4-(5-benzo(1,3)dioxol-5-yl-4-pyridin-2-yl-1H-imidazol-2-yl)benzamide] results in decreased expression of FAM124A mRNA (PMID 27188386)
- [NOG protein co-treated with trichostatin A co-treated with dorsomorphin co-treated with 4-(5-benzo(1,3)dioxol-5-yl-4-pyridin-2-yl-1H-imidazol-2-yl)benzamide] results in decreased expression of FAM124A mRNA (PMID 27188386)
- [NOG protein co-treated with Valproic Acid co-treated with dorsomorphin co-treated with 4-(5-benzo(1,3)dioxol-5-yl-4-pyridin-2-yl-1H-imidazol-2-yl)benzamide] results in decreased expression of FAM124A mRNA (PMID 27188386)
- [NOG protein co-treated with Phenylmercuric Acetate co-treated with dorsomorphin co-treated with 4-(5-benzo(1,3)dioxol-5-yl-4-pyridin-2-yl-1H-imidazol-2-yl)benzamide] results in decreased expression of FAM131B mRNA (PMID 27188386)
- [NOG protein co-treated with trichostatin A co-treated with dorsomorphin co-treated with 4-(5-benzo(1,3)dioxol-5-yl-4-pyridin-2-yl-1H-imidazol-2-yl)benzamide] results in decreased expression of FAM131B mRNA (PMID 27188386)
- [NOG protein co-treated with Valproic Acid co-treated with dorsomorphin co-treated with 4-(5-benzo(1,3)dioxol-5-yl-4-pyridin-2-yl-1H-imidazol-2-yl)benzamide] results in decreased expression of FAM131B mRNA (PMID 27188386)
- [NOG protein co-treated with Valproic Acid co-treated with dorsomorphin co-treated with 4-(5-benzo(1,3)dioxol-5-yl-4-pyridin-2-yl-1H-imidazol-2-yl)benzamide] results in decreased expression of FAM135A mRNA (PMID 27188386)
- [NOG protein co-treated with Valproic Acid co-treated with dorsomorphin co-treated with 4-(5-benzo(1,3)dioxol-5-yl-4-pyridin-2-yl-1H-imidazol-2-yl)benzamide] results in decreased expression of FAM136A mRNA (PMID 27188386)
- [NOG protein co-treated with mercuric bromide co-treated with dorsomorphin co-treated with 4-(5-benzo(1,3)dioxol-5-yl-4-pyridin-2-yl-1H-imidazol-2-yl)benzamide] results in increased expression of FAM13C mRNA (PMID 27188386)
- [NOG protein co-treated with Panobinostat co-treated with dorsomorphin co-treated with 4-(5-benzo(1,3)dioxol-5-yl-4-pyridin-2-yl-1H-imidazol-2-yl)benzamide] results in increased expression of FAM13C mRNA (PMID 27188386)
- [NOG protein co-treated with Phenylmercuric Acetate co-treated with dorsomorphin co-treated with 4-(5-benzo(1,3)dioxol-5-yl-4-pyridin-2-yl-1H-imidazol-2-yl)benzamide] results in increased expression of FAM13C mRNA (PMID 27188386)
- [NOG protein co-treated with trichostatin A co-treated with dorsomorphin co-treated with 4-(5-benzo(1,3)dioxol-5-yl-4-pyridin-2-yl-1H-imidazol-2-yl)benzamide] results in increased expression of FAM13C mRNA (PMID 27188386)
- [NOG protein co-treated with Valproic Acid co-treated with dorsomorphin co-treated with 4-(5-benzo(1,3)dioxol-5-yl-4-pyridin-2-yl-1H-imidazol-2-yl)benzamide] results in increased expression of FAM13C mRNA (PMID 27188386)
- [NOG protein co-treated with Vorinostat co-treated with dorsomorphin co-treated with 4-(5-benzo(1,3)dioxol-5-yl-4-pyridin-2-yl-1H-imidazol-2-yl)benzamide] results in increased expression of FAM13C mRNA (PMID 27188386)
- [NOG protein co-treated with mercuric bromide co-treated with dorsomorphin co-treated with 4-(5-benzo(1,3)dioxol-5-yl-4-pyridin-2-yl-1H-imidazol-2-yl)benzamide] results in decreased expression of FAM149A mRNA (PMID 27188386)
- [NOG protein co-treated with Panobinostat co-treated with dorsomorphin co-treated with 4-(5-benzo(1,3)dioxol-5-yl-4-pyridin-2-yl-1H-imidazol-2-yl)benzamide] results in decreased expression of FAM149A mRNA (PMID 27188386)
- [NOG protein co-treated with p-Chloromercuribenzoic Acid co-treated with dorsomorphin co-treated with 4-(5-benzo(1,3)dioxol-5-yl-4-pyridin-2-yl-1H-imidazol-2-yl)benzamide] results in decreased expression of FAM149A mRNA (PMID 27188386)
- [NOG protein co-treated with trichostatin A co-treated with dorsomorphin co-treated with 4-(5-benzo(1,3)dioxol-5-yl-4-pyridin-2-yl-1H-imidazol-2-yl)benzamide] results in decreased expression of FAM149A mRNA (PMID 27188386)
- [NOG protein co-treated with Vorinostat co-treated with dorsomorphin co-treated with 4-(5-benzo(1,3)dioxol-5-yl-4-pyridin-2-yl-1H-imidazol-2-yl)benzamide] results in decreased expression of FAM149A mRNA (PMID 27188386)
- [NOG protein co-treated with entinostat co-treated with dorsomorphin co-treated with 4-(5-benzo(1,3)dioxol-5-yl-4-pyridin-2-yl-1H-imidazol-2-yl)benzamide] results in increased expression of FAM162A mRNA (PMID 27188386)
- [NOG protein co-treated with trichostatin A co-treated with dorsomorphin co-treated with 4-(5-benzo(1,3)dioxol-5-yl-4-pyridin-2-yl-1H-imidazol-2-yl)benzamide] results in increased expression of FAM162A mRNA (PMID 27188386)
- [NOG protein co-treated with Valproic Acid co-treated with dorsomorphin co-treated with 4-(5-benzo(1,3)dioxol-5-yl-4-pyridin-2-yl-1H-imidazol-2-yl)benzamide] results in increased expression of FAM162A mRNA (PMID 27188386)
- [NOG protein co-treated with Vorinostat co-treated with dorsomorphin co-treated with 4-(5-benzo(1,3)dioxol-5-yl-4-pyridin-2-yl-1H-imidazol-2-yl)benzamide] results in increased expression of FAM162A mRNA (PMID 27188386)
- [NOG protein co-treated with belinostat co-treated with dorsomorphin co-treated with 4-(5-benzo(1,3)dioxol-5-yl-4-pyridin-2-yl-1H-imidazol-2-yl)benzamide] results in increased expression of FAM162B mRNA (PMID 27188386)
- [NOG protein co-treated with entinostat co-treated with dorsomorphin co-treated with 4-(5-benzo(1,3)dioxol-5-yl-4-pyridin-2-yl-1H-imidazol-2-yl)benzamide] results in increased expression of FAM162B mRNA (PMID 27188386)
- [NOG protein co-treated with mercuric bromide co-treated with dorsomorphin co-treated with 4-(5-benzo(1,3)dioxol-5-yl-4-pyridin-2-yl-1H-imidazol-2-yl)benzamide] results in increased expression of FAM162B mRNA (PMID 27188386)
- [NOG protein co-treated with Panobinostat co-treated with dorsomorphin co-treated with 4-(5-benzo(1,3)dioxol-5-yl-4-pyridin-2-yl-1H-imidazol-2-yl)benzamide] results in increased expression of FAM162B mRNA (PMID 27188386)
- [NOG protein co-treated with trichostatin A co-treated with dorsomorphin co-treated with 4-(5-benzo(1,3)dioxol-5-yl-4-pyridin-2-yl-1H-imidazol-2-yl)benzamide] results in increased expression of FAM162B mRNA (PMID 27188386)
- [NOG protein co-treated with Valproic Acid co-treated with dorsomorphin co-treated with 4-(5-benzo(1,3)dioxol-5-yl-4-pyridin-2-yl-1H-imidazol-2-yl)benzamide] results in increased expression of FAM162B mRNA (PMID 27188386)
- [NOG protein co-treated with Vorinostat co-treated with dorsomorphin co-treated with 4-(5-benzo(1,3)dioxol-5-yl-4-pyridin-2-yl-1H-imidazol-2-yl)benzamide] results in increased expression of FAM162B mRNA (PMID 27188386)
- [NOG protein co-treated with Panobinostat co-treated with dorsomorphin co-treated with 4-(5-benzo(1,3)dioxol-5-yl-4-pyridin-2-yl-1H-imidazol-2-yl)benzamide] results in decreased expression of FAM168A mRNA (PMID 27188386)
- [NOG protein co-treated with Phenylmercuric Acetate co-treated with dorsomorphin co-treated with 4-(5-benzo(1,3)dioxol-5-yl-4-pyridin-2-yl-1H-imidazol-2-yl)benzamide] results in decreased expression of FAM168A mRNA (PMID 27188386)
- [NOG protein co-treated with trichostatin A co-treated with dorsomorphin co-treated with 4-(5-benzo(1,3)dioxol-5-yl-4-pyridin-2-yl-1H-imidazol-2-yl)benzamide] results in decreased expression of FAM168A mRNA (PMID 27188386)
- [NOG protein co-treated with Valproic Acid co-treated with dorsomorphin co-treated with 4-(5-benzo(1,3)dioxol-5-yl-4-pyridin-2-yl-1H-imidazol-2-yl)benzamide] results in decreased expression of FAM168A mRNA (PMID 27188386)
- [NOG protein co-treated with mercuric bromide co-treated with dorsomorphin co-treated with 4-(5-benzo(1,3)dioxol-5-yl-4-pyridin-2-yl-1H-imidazol-2-yl)benzamide] results in increased expression of FAM169A mRNA (PMID 27188386)
- [NOG protein co-treated with Phenylmercuric Acetate co-treated with dorsomorphin co-treated with 4-(5-benzo(1,3)dioxol-5-yl-4-pyridin-2-yl-1H-imidazol-2-yl)benzamide] results in increased expression of FAM169A mRNA (PMID 27188386)
